L-isoleucine biosynthesis in Chlorobaculum tepidum (strain ATCC 49652 / DSM 12025 / NBRC 103806 / TLS) (Chlorobium tepidum)

Class: Amino-acid biosynthesis

Sub-pathway: L-isoleucine from 2-oxobutanoate
Step 2 of 4: Ketol-acid reductoisomerase (NADP(+)), gene ilvC (CT0616), UniProt Q8KER7, EC 1.1.1.86
  (2R)-2,3-dihydroxy-3-methylbutanoate + NADP(+) = (2S)-2-acetolactate + NADPH + H(+) [RHEA:22068]
  (2R,3R)-2,3-dihydroxy-3-methylpentanoate + NADP(+) = (S)-2-ethyl-2-hydroxy-3-oxobutanoate + NADPH + H(+) [RHEA:13493]
  Cofactors: Mg(2+)
  Function: Involved in the biosynthesis of branched-chain amino acids (BCAA). Catalyzes an alkyl-migration followed by a ketol-acid reduction of (S)-2-acetolactate (S2AL) to yield (R)-2,3-dihydroxy-isovalerate. In the isomerase reaction, S2AL is rearranged via a Mg-dependent methyl migration to produce 3-hydroxy-3-methyl-2-ketobutyrate (HMKB). In the reductase reaction, this 2-ketoacid undergoes a metal-dependent reduction by NADPH to yield (R)-2,3-dihydroxy-isovalerate.
  Evidence for the pathway: by sequence model
Step 3 of 4: Dihydroxy-acid dehydratase, gene ilvD (CT0619), UniProt Q8KER4, EC 4.2.1.9
  (2R)-2,3-dihydroxy-3-methylbutanoate => 3-methyl-2-oxobutanoate + H2O [RHEA:24809]
  (2R,3R)-2,3-dihydroxy-3-methylpentanoate => (S)-3-methyl-2-oxopentanoate + H2O [RHEA:27694]
  Cofactors: [2Fe-2S] cluster, Mg(2+)
  Evidence for the pathway: by sequence model
